# ISGF3 complex
Organism: Homo sapiens
Complex Portal accession: CPX-6016

Transcription factor complex that is activated in response to type I interferon. Binds to the IFN stimulated response element (ISRE) to activate the transcription of interferon stimulated genes, which drive the cell into an antiviral state. STAT1 and STAT2 are usually phosphorylated in this complex but a continuous exposure of cells to a low level of IFN-beta induces the expression of the related, unphosphorylated complex. This unphosphorylated complex maintains the expression of a subset of the initially IFN-beta‐stimulated genes whose protein products lead to extended resistance to virus infection and DNA damage.

Gene Ontology: DNA-binding transcription activator activity, RNA polymerase II-specific (GO:0001228); ISGF3 complex (GO:0070721); positive regulation of transcription by RNA polymerase II (GO:0045944); RNA polymerase II transcription regulatory region sequence-specific DNA binding (GO:0000977)

Components:
1. STAT1 (Signal transducer and activator of transcription 1-alpha/beta, UniProt P42224)
2. STAT2 (Signal transducer and activator of transcription 2, UniProt P52630)
3. IRF9 (Interferon regulatory factor 9, UniProt Q00978)

Reactome: R-HSA-909698, R-HSA-913527
hu.MAP: huMAP3_04314.1
Evidence: physical interaction evidence used in manual assertion (ECO:0000353); intact:EBI-9086505
References: PMID 8943351